Reaction: D-apiose isomerase
KEGG reaction R12665

Equation:
D-Apiose <=> Apulose

Compounds:
  D-Apiose (C01488, C5H10O5)
  Apulose (C22309, C5H10O5)

Enzymes:
  D-apiose isomerase (EC 5.3.1.36)
